Effects of small metabolites on gene expression

Organism: Plasmodium falciparum 3D7
Source: Malaria Parasite Metabolic Pathways (MPMP)

Category: Genetic Information Processing > Histones and their modifications

Proteins in the map:
- PF3D7_0403900: SET domain protein, putative
- PF3D7_0416400: histone acetyltransferase, putative
- PF3D7_0602800: jmjc domain-containing protein 2, putative
- PF3D7_0629700: SET domain protein, putative
- PF3D7_0809500: histone acetyltransferase subunit NuA4, putative
- PF3D7_0809900: jmjc domain-containing protein 1, putative
- PF3D7_0827800: SET domain protein, putative
- PF3D7_0910000: histone-lysine n-methyltransferase set4
- PF3D7_0925700: histone deacetylase 1
- PF3D7_1003300: N-terminal acetyltransferase A complex catalytic subunit ARD1, putative
- PF3D7_1115200: histone-lysine n-methyltransferase set7
- PF3D7_1142700: methyltransferase, putative
- PF3D7_1211600: lysine-specific histone demethylase 1, putative
- PF3D7_1214200: histone-lysine n-methyltransferase SET5
- PF3D7_1221000: histone-lysine N-methyltransferase, H3 lysine-4 specific
- PF3D7_1322100: set domain-containing protein 2
- PF3D7_1355300: histone-lysine N-methyltransferase, putative
- PF3D7_1361000: protein arginine N-methyltransferase 5, putative
- PF3D7_1412200: conserved Plasmodium protein, unknown function
- PF3D7_1426200: protein arginine N-methyltransferase 1
- PF3D7_1461400: morn repeat protein, putative
- PF3D7_1472200: histone deacetylase, putative
